Data on one enzyme class from the literature (BRENDA) (part 2 of 2)
Reaction: ATP + H2O + molybdate-[molybdate-binding protein][side 1] = ADP + phosphate + molybdate[side 2] + [molybdate-binding protein][side 1]
Natural substrates and products in Paenarthrobacter nicotinovorans: ATP + H2O + molybdate/out -> ADP + phosphate + molybdate/in (import of molybdate) [Menendez 1997]
Substrates and products in Paenarthrobacter nicotinovorans: ATP + H2O + molybdate/out -> ADP + phosphate + molybdate/in [Self 2001]
Localisation in Paenarthrobacter nicotinovorans: membrane (ModB protein) [Menendez 1997]; periplasm (ModA protein) [Menendez 1997, Self 2001]; cell membrane (ModB protein) [Self 2001]
Post-translational modification in Paenarthrobacter nicotinovorans: no modification [Self 2001]
Subunits in Paenarthrobacter nicotinovorans: homodimer (ModB is the integral membrane protein) [Menendez 1997]; ModA is the periplasmic molybdate-binding protein, ModC is a ATP-binding protein [Menendez 1997]; ModA is the periplasmic molybdate-binding protein, ModB is the integral membrane protein, ModC is a ATP-binding protein [Self 2001]
Natural substrates and products in Oleidesulfovibrio alaskensis: ATP + H2O + molybdate/out -> ADP + phosphate + molybdate/in [Otrelo-Cardoso 2014]
Substrates and products in Oleidesulfovibrio alaskensis: component TupA binds both tungstate and molybdate ions and has no significant interaction with sulfate, phosphate or perchlorate, quantitative analysis of metal binding by isothermal titration calorimetry, overview [Otrelo-Cardoso 2014]
KM in Oleidesulfovibrio alaskensis: oxoanion binding kinetic of ModA, overview [Otrelo-Cardoso 2014]
Function in Oleidesulfovibrio alaskensis: physiological function (the ModABC system is involved in the cellular uptake of molybdate and belongs to the ABC (ATP binding cassette)-type transporter systems. The ModA component is a periplasmic protein that binds molybdate anions, which are then transported through the membrane by the ModB component using ATP hydrolysis as the energy source, the reaction is catalyzed by the ModC component. The genes encoding the three components are organized in an operon modABC regulated by a transcription factor known as ModE. Under an excess of molybdate, ModE binds molybdate ions, suffers conformational changes and dimerizes. This metal-protein complex binds to a specific DNA sequence (located upstream of the modABC operon) and downregulates the expression of proteins involved in molybdenum uptake. Under oxoanion starvation, the component A binds molybdate and interacts with the component B to actively transport molybdate or tungstate from the periplasm to the cytoplasm. The ModABC transport system and, more specifically, the component A may constitute the first selection gate from which cells differentiate between Mo and W. Regulation of the transport enzyme complex, overview) [Otrelo-Cardoso 2014]
Expression in Oleidesulfovibrio alaskensis: down-regulated (the periplasmic protein involved in molybdate transport, ModA, is downregulated under high molybdate concentration stress conditions) [Otrelo-Cardoso 2014]
Localisation in Oleidesulfovibrio alaskensis: membrane [Otrelo-Cardoso 2014]
Subunits in Oleidesulfovibrio alaskensis: x * 29000, recombinant enzyme, SDS-PAGE [Otrelo-Cardoso 2014]
Molecular weight in Oleidesulfovibrio alaskensis: 29000 Da (x * 29000, recombinant enzyme, SDS-PAGE) [Otrelo-Cardoso 2014]
pH optimum in Oleidesulfovibrio alaskensis: 7.5 (assay at) [Otrelo-Cardoso 2014]
Temperature optimum in Oleidesulfovibrio alaskensis: 30 °C (assay at) [Otrelo-Cardoso 2014]
Natural substrates and products in Xanthomonas axonopodis: ATP + H2O + molybdate/out -> ADP + phosphate + molybdate/in [Aguilar-Barajas 2011]; ModABC can also transport tungstate and sulfate, while the sulfate/thiosulfate permease, CysPTWA belonging to the sulfate/tungstate uptake transporter SulT family, of Escherichia coli can transport sulfate, chromate, molybdate, and selenate, overview. Molybdate can also be taken up by a non-specific low-efficiency anion transport system that requires high molybdate concentrations, and which also transports sulfate, selenate, and selenite [Aguilar-Barajas 2011]
Substrates and products in Xanthomonas axonopodis: ModA specifically binds Kd of 290 nM for molybdate and 580 nM for tungstate [Aguilar-Barajas 2011]
Function in Xanthomonas axonopodis: evolution (ModABC belongs to the family of molybdate uptake transporters MolT) [Aguilar-Barajas 2011]; physiological function (ModA is responsible for metal binding and ATPase hydrolysis, ModB functions as a homodimer to form the channel for molybdate transport) [Aguilar-Barajas 2011]
Localisation in Xanthomonas axonopodis: membrane (ModB and ModC, ModB possesses six transmembrane domains) [Aguilar-Barajas 2011]; periplasm (ModA) [Aguilar-Barajas 2011]
Subunits in Xanthomonas axonopodis: bacterial ModA proteins possess tetrahedral coordination [Aguilar-Barajas 2011]
Crystal structure in Xanthomonas axonopodis: ModA crystal structure, conformation of ModA is ellipsoidal and binding of molybdate is through seven hydrogen bonds [Aguilar-Barajas 2011]
Substrates and products in Aeropyrum pernix / Aquifex aeolicus / Bacillus subtilis / Campylobacter jejuni / Deinococcus radiodurans / Haloferax volcanii / Helicobacter pylori / Methanopyrus kandleri / Methanothermobacter thermautotrophicus / Mycobacterium tuberculosis / Pseudomonas aeruginosa / Pyrococcus abyssi / Pyrococcus furiosus / Streptomyces coelicolor / Synechocystis sp. / Vibrio cholerae serotype O1: ATP + H2O + molybdate/out -> ADP + phosphate + molybdate/in [Self 2001]
Localisation in Aeropyrum pernix / Aquifex aeolicus / Bacillus subtilis / Campylobacter jejuni / Deinococcus radiodurans / Haloferax volcanii / Helicobacter pylori / Methanopyrus kandleri / Methanothermobacter thermautotrophicus / Mycobacterium tuberculosis / Pseudomonas aeruginosa / Pyrococcus abyssi / Pyrococcus furiosus / Streptomyces coelicolor / Synechocystis sp. / Vibrio cholerae serotype O1: cell membrane (ModB protein) [Self 2001]; periplasm (ModA protein) [Self 2001]
Post-translational modification in Aeropyrum pernix / Aquifex aeolicus / Bacillus subtilis / Campylobacter jejuni / Deinococcus radiodurans / Haloferax volcanii / Helicobacter pylori / Methanopyrus kandleri / Methanothermobacter thermautotrophicus / Mycobacterium tuberculosis / Pseudomonas aeruginosa / Pyrococcus abyssi / Pyrococcus furiosus / Streptomyces coelicolor / Synechocystis sp. / Vibrio cholerae serotype O1: no modification [Self 2001]
Subunits in Aeropyrum pernix / Aquifex aeolicus / Bacillus subtilis / Campylobacter jejuni / Deinococcus radiodurans / Haloferax volcanii / Helicobacter pylori / Methanopyrus kandleri / Methanothermobacter thermautotrophicus / Mycobacterium tuberculosis / Pseudomonas aeruginosa / Pyrococcus abyssi / Pyrococcus furiosus / Streptomyces coelicolor / Synechocystis sp. / Vibrio cholerae serotype O1: ModA is the periplasmic molybdate-binding protein, ModB is the integral membrane protein, ModC is a ATP-binding protein [Self 2001]
Inhibitors (-) in Medicago truncatula: not inhibitory: sulfate [Gil-Dixadez 2019]
Function in Medicago truncatula: physiological function (a loss-of-function mutant shows reduced growth compared with wild-type plants when nitrogen fixation is required, but not when nitrogen is provided as nitrate. No effect on molybdenum-dependent nitrate reductase activity is observed, bute nitrogenase activity is severely affected. When grown in the presence of molybdate, yeast expressing MOT1.2 is able to accumulate Mo, with a Vmax of 155 pmol per million cells and h and a k1/2 of 488 nM) [Gil-Dixadez 2019]
Localisation in Medicago truncatula: membrane [Gil-Dixadez 2019]; plasma membrane [Gil-Dixadez 2019]
Source tissue in Medicago truncatula: root (endodermal cells in roots and nodules) [Gil-Dixadez 2019]; root nodule (endodermal cells in roots and nodules) [Gil-Dixadez 2019]
Function in Oryza sativa Japonica Group: physiological function (knockout of MOT1:2 leads to more Mo accumulation in roots and less Mo translocation to shoots at the seedling stage and to grains at the maturity stage. The remobilization of Mo from older leaves to young leaves under molybdate-depleted condition is also decreased. Overexpression of MOT1:2 enhances the translocation of Mo from roots to shoots at the seedling stage. Yeast cells expressing Mot1:2 show increased import of Mo) [Hu 2022]
Localisation in Oryza sativa Japonica Group: tonoplast [Hu 2022]
Source tissue in Oryza sativa Japonica Group: leaf (highly expressed in the blades of the flag leaf and the second leaf during the grain filling stage) [Hu 2022]
Substrates and products in Peptoclostridium acidaminophilum DSM 3953: ATP + H2O + chromate/out -> ? [Makdessi 2004]; ATP + H2O + molybdate/out -> ? [Makdessi 2004]; ATP + H2O + tungstate/out -> ? [Makdessi 2004]; sulfate and phosphate have no effect on Mop mobility [Makdessi 2004]
Natural substrates and products in Agrobacterium tumefaciens: ATP + H2O + molybdate/out -> ADP + phosphate + molybdate/in (the enzyme is essential for arsenite oxidation) [Kashyap 2006]
Substrates and products in Agrobacterium tumefaciens: ATP + H2O + molybdate/out -> ADP + phosphate + molybdate/in [Kashyap 2006]
Variants in Agrobacterium tumefaciens: transposon Tn5-B22 mutagenesis, the disruption of modB, encoding the permease component of a high-affinity molybdate transporter, lead to impaired As(III) oxidation, phenotype and complementation by mod operon expression, overview [Kashyap 2006]
Natural substrates and products in Sinorhizobium meliloti: ATP + H2O + molybdate-[molybdate-binding protein][side 1] -> ADP + phosphate + molybdate[side 2] + [molybdate-binding protein][side 1] [Demtroeder 2019]
Substrates and products in Clostridium pasteurianum: ATP + H2O + molybdate/out -> ADP + phosphate + molybdate/in [Grunden 1997]
KM in Clostridium pasteurianum: 0.048 mM for MoO42- [Grunden 1997]
Natural substrates and products in Oleidesulfovibrio alaskensis G20: ATP + H2O + molybdate/out -> ADP + phosphate + molybdate/in [Otrelo-Cardoso 2014]
Substrates and products in Oleidesulfovibrio alaskensis G20: component TupA binds both tungstate and molybdate ions and has no significant interaction with sulfate, phosphate or perchlorate, quantitative analysis of metal binding by isothermal titration calorimetry, overview [Otrelo-Cardoso 2014]
Substrates and products in Bradyrhizobium japonicum USDA 110: ATP + H2O + molybdate/out -> ? [Delgado 2006]
Natural substrates and products in Haemophilus influenzae RD: ATP + H2O + molybdate/out -> ADP + phosphate + molybdate/in [Rice 2014]

Enzyme: EC 7.3.2.5: ABC-type molybdate transporter.
Protein in Paenarthrobacter nicotinovorans: studied in [Menendez 1997, Self 2001]
Names used in Paenarthrobacter nicotinovorans: high-affinity molybdate transporter [Menendez 1997, Self 2001]; ModABC [Menendez 1997, Self 2001]
Protein in Oleidesulfovibrio alaskensis: genes modABC, organized in the ModABC operon [Otrelo-Cardoso 2014]
Names used in Oleidesulfovibrio alaskensis: ModABC [Otrelo-Cardoso 2014]
Protein in Xanthomonas axonopodis: pv. citri, modABC operon [Aguilar-Barajas 2011]
Names used in Xanthomonas axonopodis: ModABC [Aguilar-Barajas 2011]
Protein in Aeropyrum pernix / Aquifex aeolicus / Bacillus subtilis / Campylobacter jejuni / Deinococcus radiodurans / Haloferax volcanii / Helicobacter pylori / Methanopyrus kandleri / Methanothermobacter thermautotrophicus / Mycobacterium tuberculosis / Pseudomonas aeruginosa / Pyrococcus abyssi / Pyrococcus furiosus / Streptomyces coelicolor / Synechocystis sp. / Vibrio cholerae serotype O1: studied in [Self 2001]
Names used in Aeropyrum pernix / Aquifex aeolicus / Bacillus subtilis / Campylobacter jejuni / Deinococcus radiodurans / Haloferax volcanii / Helicobacter pylori / Methanopyrus kandleri / Methanothermobacter thermautotrophicus / Mycobacterium tuberculosis / Pseudomonas aeruginosa / Pyrococcus abyssi / Pyrococcus furiosus / Streptomyces coelicolor / Synechocystis sp. / Vibrio cholerae serotype O1: high-affinity molybdate transporter [Self 2001]; ModABC [Self 2001]
Protein in Medicago truncatula: studied in [Gil-Dixadez 2019]
Names used in Medicago truncatula: Mot1.2 [Gil-Dixadez 2019]
Protein in Oryza sativa Japonica Group: studied in [Hu 2022]
Names used in Oryza sativa Japonica Group: Mot1.2 [Hu 2022]; Mot1:2 [Hu 2022]
Protein in Peptoclostridium acidaminophilum DSM 3953: strain DSM3953 [Makdessi 2004]
Protein in Agrobacterium tumefaciens: modB (Q2L7J6) (soil isolate, strain 5A) [Kashyap 2006]
Names used in Agrobacterium tumefaciens: molybdate transporter [Kashyap 2006]
Protein in Sinorhizobium meliloti: studied in [Demtroeder 2019]
Names used in Sinorhizobium meliloti: high-affinity molybdate transporter [Demtroeder 2019]; ModABC [Demtroeder 2019]
Protein in Clostridium pasteurianum: studied in [Grunden 1997]
Protein in Oleidesulfovibrio alaskensis G20: genes modABC, organized in the ModABC operon [Otrelo-Cardoso 2014]
Protein in Bradyrhizobium japonicum USDA 110: strain USDA110 [Delgado 2006]
Protein in Haemophilus influenzae RD: molC (Q57399) [Rice 2014]

References:
[Grunden 1997] Grunden, A.M.; Shanmugam, K.T. Molybdate transport and regulation in bacteria (1997), Arch. Microbiol., 168, 345-354.
[Menendez 1997] Menendez, C.; Otto, A.; Igloil, G.; Nick, P.; Brandsch, R.; Schubach, B.; Bottcher, B.; Brandsch, R. Molybdate-uptake genes and molybdopterin-biosynthesis genes on a bacterial plasmid. Characterization of MoeA as a filament-forming protein with adenosinetriphosphatase activity (1997), Eur. J. Biochem., 250, 524-531.
[Self 2001] Self, W.T.; Grunden, A.M.; Hasona, A.; Shanmugam, K.T. Molybdate transport (2001), Res. Microbiol., 152, 311-321.
[Makdessi 2004] Makdessi, K.; Fritsche, K.; Pich, A.; Andreesen, J.R. Identification and characterization of the cytoplasmic tungstate/molybdate-binding protein (Mop) from Eubacterium acidaminophilum (2004), Arch. Microbiol., 181, 45-51.
[Delgado 2006] Delgado, M.J.; Tresierra-Ayala, A.; Talbi, C.; Bedmar, E.J. Functional characterization of the Bradyrhizobium japonicum modA and modB genes involved in molybdenum transport (2006), Microbiology, 152, 199-207.
[Kashyap 2006] Kashyap, D.R.; Botero, L.M.; Lehr, C.; Hassett, D.J.; McDermott, T.R. A Na+:H+ antiporter and a molybdate transporter are essential for arsenite oxidation in Agrobacterium tumefaciens (2006), J. Bacteriol., 188, 1577-1584.
[Aguilar-Barajas 2011] Aguilar-Barajas, E.; Diaz-Perez, C.; Ramirez-Diaz, M.I.; Riveros-Rosas, H.; Cervantes, C. Bacterial transport of sulfate, molybdate, and related oxyanions (2011), Biometals, 24, 687-707.
[Otrelo-Cardoso 2014] Otrelo-Cardoso, A.R.; Nair, R.R.; Correia, M.A.; Rivas, M.G.; Santos-Silva, T. TupA: a tungstate binding protein in the periplasm of Desulfovibrio alaskensis G20 (2014), Int. J. Mol. Sci., 15, 11783-11798.
[Rice 2014] Rice, A.J.; Harrison, A.; Alvarez, F.J.; Davidson, A.L.; Pinkett, H.W. Small substrate transport and mechanism of a molybdate ATP binding cassette transporter in a lipid environment (2014), J. Biol. Chem., 289, 15005-15013.
[Demtroeder 2019] Demtroeder, L.; Narberhaus, F.; Masepohl, B. Coordinated regulation of nitrogen fixation and molybdate transport by molybdenum (2019), Mol. Microbiol., 111, 17-30 .
[Hu 2022] Hu, D.; Li, M.; Zhao, F.; Huang, X. The vacuolar molybdate transporter MOT1;2 controls molybdenum remobilization in rice (2022), Front. Plant Sci., 13, 863816.
[Gil-Dixadez 2019] Gil-Dixadez, P.; Tejada-Jimenez, M.; Leon-Mediavilla, J.; Wen, J.; Mysore, K.; Imperial, J.; Gonzalez-Guerrero, M. MtMOT1.2 is responsible for molybdate supply to Medicago truncatula nodules (2019), Plant Cell Environ., 42, 310-320.